Candidate Homo sapiens genes, from OCR of the figure and alias matching: TLR4, MYD88, CDH1, CTNNB1, MIR1322, CCND1, CCL20

Caption: Fusobacterium nucleatum facilitates the metastasis of CRC via modulating the expression of FadA-Wnt/catenin signaling cascade and NF-κB/TLR4/MYD88 signaling pathway. Created with BioRender.com
Paper: The bacterial microbiome and cancer: development, diagnosis, treatment, and future directions. Hasnaa H. Qasem, et al. Clin Exp Med. 2024 Nov 28;25(1). PMC11604675, F1
Pathway figure: Fusobacterium nucleatum facilitates the metastasis of CRC via modulating the expression of FadA-Wnt/catenin signaling cascade and NFKB/TLR4/MYD88 signaling pathway
